LINC01159 (Homo sapiens): relations recorded in Comparative Toxicogenomics Database

LINC01159 is affected by aflatoxin B1 [PMID 30157460]; mono(2-ethylhexyl) phthalate [PMID 29385630].